PeuJ, Monooxygenase (MITE MITE0000154; uniprot A0A2S1P8Q4, genpept AWH12915.1)

Reaction 1: hydroxylation. Monooxygenase
  CC/C=C/c1c2oc(cc1=O)CC(=O)OCC(=C\C(=C\CC)CC)/C=C/C(O)C2O => CC/C=C(/C=C1/C=C/C(O)C(O)c2oc(cc(=O)c2/C=C/C(C)O)CC(=O)OC1)CC
  reaction SMARTS: [#6:1]-[#6:2]\[#6:3]=[#6:4]\[c:5]1[c:6]-2[o:7][c:8](-[#6:9]-[#6:10](=[O:11])-[#8:12]-[#6:13]/[#6:14](=[#6:15]\[#6:16](\[#6:17]-[#6:18])=[#6:19]\[#6:20]-[#6:21])/[#6:22]=[#6:23]/[#6:24](-[#8:25])-[#6:26]-2-[#8:27])[c:28][c:29]1=[O:30]>>[#6]-[#6:30]\[#6:29]=[#6:28](/[#6:27]-[#6:26])\[#6:25]=[#6:24]-1/[#6:23]-[#8:22]-[#6:21](=[O:20])-[#6:19]-[c:18]2[c:17][c:16](=[O:15])[c:14](\[#6:13]=[#6:12]\[#6:11](-[#6:10])-[#8:9])[c:8]([o:7]2)-[#6:6](-[#8:5])-[#6:4](-[#8:3])/[#6:2]=[#6:1]/1
  evidence: Knock-out studies; doi:10.1007/s00253-023-12385-8

References: doi:10.1007/s00253-023-12385-8